D-mannopyranosyl-1-phosphoheptaprenol (cpd26585) in ModelSEED biochemistry

formula C41H68O9P, charge -1, mass 736.0; SMILES CC(C)=CCC/C(C)=C/CC/C(C)=C/CC/C(C)=C/CC/C(C)=C/CC/C(C)=C/CC/C(C)=C/COP(=O)([O-])O[C@H]1O[C@H](CO)[C@@H](O)[C@H](O)[C@@H]1O; InChIKey KNRYHIZEERVTPD-IEVNQIKVSA-M

MetaCyc CPD1G-69

Formed in:
- Trehalose 6-phosphate + 6-O-mycolyl-beta-D-mannopyranosyl-1-phosphoheptaprenol <=> D-mannopyranosyl-1-phosphoheptaprenol + 6-O-mycolyl-trehalose-6-phosphate (rxn26699)
- Trehalose 6-phosphate + 6-O-cis-methoxy-mycolyl-beta-D-mannopyranosyl-1-phosphoheptaprenol <=> D-mannopyranosyl-1-phosphoheptaprenol + 6-O-cis-methoxy-mycolyl-trehalose-6-phosphate (rxn26700)
- Trehalose 6-phosphate + 6-O-trans-methoxy-mycolyl-beta-D-mannopyranosyl-1-phosphoheptaprenol <=> D-mannopyranosyl-1-phosphoheptaprenol + 6-O-trans-methoxy-mycolyl-trehalose-6-phosphate (rxn26701)
- Trehalose 6-phosphate + 6-O-cis-keto-mycolyl-beta-D-mannopyranosyl-1-phosphoheptaprenol <=> D-mannopyranosyl-1-phosphoheptaprenol + 6-O-cis-keto-mycolyl-trehalose-6-phosphate (rxn26702)
- Trehalose 6-phosphate + 6-O-trans-keto-mycolyl-beta-D-mannopyranosyl-1-phosphoheptaprenol <=> D-mannopyranosyl-1-phosphoheptaprenol + 6-O-trans-keto-mycolyl-trehalose-6-phosphate (rxn26703)
Consumed in:
- C78-alpha-mycolate-pks13 + D-mannopyranosyl-1-phosphoheptaprenol <=> 6-O-mycolyl-beta-D-mannopyranosyl-1-phosphoheptaprenol + Polyketide-ACP-Proteins (rxn26608)
- C85-cis-methoxy-mycolate-pks13 + D-mannopyranosyl-1-phosphoheptaprenol <=> 6-O-cis-methoxy-mycolyl-beta-D-mannopyranosyl-1-phosphoheptaprenol + Polyketide-ACP-Proteins (rxn26609)
- C86-trans-methoxy-mycolate-pks13 + D-mannopyranosyl-1-phosphoheptaprenol <=> 6-O-trans-methoxy-mycolyl-beta-D-mannopyranosyl-1-phosphoheptaprenol + Polyketide-ACP-Proteins (rxn26610)
- C86-cis-keto-mycolate-pks13 + D-mannopyranosyl-1-phosphoheptaprenol <=> 6-O-cis-keto-mycolyl-beta-D-mannopyranosyl-1-phosphoheptaprenol + Polyketide-ACP-Proteins (rxn26611)
- C87-trans-keto-mycolate-pks13 + D-mannopyranosyl-1-phosphoheptaprenol <=> 6-O-trans-keto-mycolyl-beta-D-mannopyranosyl-1-phosphoheptaprenol + Polyketide-ACP-Proteins (rxn26612)
- C86-trans-methoxy-mycolate-pks13 + D-mannopyranosyl-1-phosphoheptaprenol <=> H+ + RH + 6-O-trans-methoxy-mycolyl-beta-D-mannopyranosyl-1-phosphoheptaprenol (rxn41971)
- C78-alpha-mycolate-pks13 + D-mannopyranosyl-1-phosphoheptaprenol <=> H+ + RH + 6-O-mycolyl-beta-D-mannopyranosyl-1-phosphoheptaprenol (rxn44923)
- C87-trans-keto-mycolate-pks13 + D-mannopyranosyl-1-phosphoheptaprenol <=> H+ + RH + 6-O-trans-keto-mycolyl-beta-D-mannopyranosyl-1-phosphoheptaprenol (rxn45122)
- C85-cis-methoxy-mycolate-pks13 + D-mannopyranosyl-1-phosphoheptaprenol <=> H+ + RH + 6-O-cis-methoxy-mycolyl-beta-D-mannopyranosyl-1-phosphoheptaprenol (rxn47147)
- C86-cis-keto-mycolate-pks13 + D-mannopyranosyl-1-phosphoheptaprenol <=> H+ + RH + 6-O-cis-keto-mycolyl-beta-D-mannopyranosyl-1-phosphoheptaprenol (rxn48382)